Toughest Material in the Plant Kingdom: An Update on Sporopollenin
The Toughest Material in the Plant Kingdom: An Update on Sporopollenin. Etienne Grienenberger, et al. Front Plant Sci. 2021;12:703864. PMC8446667, F1

Proposed sporopollenin metabolic pathway and simplified molecular structures of Pinus rigida and Lycopodium clavatum sporopollenin. Fatty acyl-ACP esters, synthesized de novo by the FAS complex, are reduced by MS2 to produce fatty alcohols or hydrolyzed by FATB to produce free fatty acids. After hydroxylation by CYP703A2 and CYP704B1, free fatty acids may be reduced by unknown reductases to fatty alcohols or aldehydes, forming putative hydroxylated aliphatic sporopollenin precursors. Alternatively, hydroxylation by CYP703A2 and CYP704B1 of the fatty alcohol produced by MS2 may occur. In the case of Pinus rigida, these aliphatic precursors might be acylated with phenolics by an unknown transferase. Hydroxylated or non-hydroxylated fatty acids are esterified to CoA by ACOS5 prior to several cycles of condensation by PKSs and reduction by TKPRs to form polyhydroxylated α-pyrone precursors. The precursors could be exported to the anther locule and polymerized on the surface of developing microspores by an unknown mechanism. In Pinus rigida, a simplified sporopollenin is proposed to predominantly contain hydroxylated aliphatic α-pyrone units, crosslinked at one end through an ester group and linked through a dioxane moiety to other units by a hydroxylated aliphatic chain bearing a coumaroyl moiety. In Lycopodium clavatum, the sporopollenin structure is proposed to contain a rigid macrocyclic backbone of several hydroxylated aliphatic α-pyrone units coupled through ether bonds to hydroxylated aliphatic networks linked together by glycerol.

Possible Homo sapiens genes, matched automatically to the figure's text: MS2, ACP1
